A KEGG ortholog group

[Functional classification]
KEGG Orthology (KO) > Brite Hierarchies > Protein families: metabolism > Cytochrome P450
Enzymes > 1. Oxidoreductases > 1.14  Acting on paired donors, with incorporation or reduction of molecular oxygen > 1.14.14  With reduced flavin or flavoprotein as one donor, and incorporation of one atom of oxygen into the other donor > 1.14.14.77  this ortholog
Cytochrome P450 > Cytochrome P450, animal type > CYP3201 family

The ortholog described above: phenylacetonitrile alpha-monooxygenase
KEGG ortholog K22880
Symbol: CYP3201B1
EC: 1.14.14.77

[References]
Yamaguchi T et al. A novel cytochrome P450, CYP3201B1, is involved in (R)-mandelonitrile biosynthesis in a cyanogenic millipede. FEBS Open Bio 7:335-347 (2017) doi:10.1002/2211-5463.12170
